Regulon: PerR regulon
Organism: Gloeobacter violaceus PCC 7421
Source: RegPrecise 3
Regulator type: Transcription factor
Regulation mode: repressor
Size: 2 genes in 2 operons
Method: comparative genomics reconstruction; positions are relative to the first gene's start codon
Biological process: Peroxide stress response
Effector: Manganese ion, (Mn2+)
Regulator family: FUR
Regulator locus tag: glr3733
Regulog: PerR - Cyanobacteria

Regulated operons:
Operon perR
  Site: TTAGATCTATTCTAA at -56 (score 4.9)
  perR (glr3733): Peroxide stress response transcriptional regulator, Fur family
Operon rub
  Sites: ATAGAACGATTCTTA at -62 (score 4.4); TAAGACTTGTTCTAG at -45 (score 4.6)
  rub (glr3734): Predicted rubrerythrin
